GDP-mannose 4,6-dehydratase (gmd, UniProt P0AC88)

Organism: Escherichia coli K-12
EC: 4.2.1.47

Function
Involved in catalytic activity. GDP-mannose = GDP-4-dehydro-6-deoxy-D-mannose + H(2)O.

Reactions catalysed
Guanosine diphosphate mannose => Water + GDP-4-Dehydro-6-deoxy-D-mannose
Guanosine diphosphate mannose => Water + GDP-4-dehydro-6-deoxy-α-D-mannose
Guanosine diphosphate mannose => GDP-4-Dehydro-6-L-deoxygalactose